Oligosaccharides
Rattus norvegicus, Comparative Toxicogenomics Database, MeSH D009844

Interactions in context:
- Oligosaccharides inhibits the reaction [Dextran Sulfate results in decreased expression of IL15 mRNA] (PMID 16375993)
- Oligosaccharides inhibits the reaction [Dextran Sulfate results in increased activity of MPO protein] (PMID 16375993)
- Oligosaccharides inhibits the reaction [Dextran Sulfate results in decreased expression of PGF mRNA] (PMID 16375993)
